Paraoxon
Phlebotomus papatasi, Comparative Toxicogenomics Database, MeSH D010261

Paraoxon results in decreased activity of protein:
- ACHE (PMID 23379291)
